Relations of Homo sapiens DLL1 in Comparative Toxicogenomics Database, through Pathway Commons
This database curates links between chemicals and genes. Its gene-to-gene pairs are inferred by rule, often only because both genes are linked to the same chemical, so the cited papers may not show a direct effect.

DLL1 has its expression controlled by NOG [PMID 27188386].
DLL1 has its state changed by CXCL8 [PMID 25435355, 28238931]; HSPA1A [PMID 25435355, 31730894].
DLL1 is affected by 17beta-estradiol [PMID 31614463]; 2,3,7,8-tetrachlorodibenzodioxine [PMID 17517823, 19933214, 22298810, 22903824]; 5-aza-2'-deoxycytidine [PMID 23300844]; Arsenic [PMID 32525701]; Copper [PMID 24690739]; Glyphosate [PMID 31295307]; S-(1,2-dichlorovinyl)-L-cysteine [PMID 35811015]; aldehyde [PMID 25014914]; all-trans-retinoic acid [PMID 21934132]; antimycin A [PMID 33512557]; atrazine [PMID 18585445, 36841081]; benzene [PMID 19162166]; benzo[a]pyrene [PMID 19770486, 22228805, 22316170, 25435355, 27901495]; bis(2-chloroethyl) sulfide [PMID 25102026]; bis(2-ethylhexyl) phthalate [PMID 31163220]; butan-1-ol [PMID 29432896]; butanal [PMID 26079696]; cadmium atom [PMID 21120746]; cisplatin [PMID 23300844]; copper(II) sulfate [PMID 19549813]; dioxygen [PMID 24223152, 25596134]; disulfiram [PMID 24690739]; dorsomorphin [PMID 27188386]; entinostat [PMID 26272509, 27188386]; ethanol [PMID 29432896].
DLL1 is affected by mercury dibromide [PMID 26272509, 27188386]; methylisothiazolinone [PMID 31629900]; methylmercury chloride [PMID 23103053, 28001369]; p-chloromercuribenzoic acid [PMID 26272509, 27188386]; pentanal [PMID 26079696]; phenylmercury acetate [PMID 26272509, 27188386]; propanal [PMID 26079696]; tebufenpyrad [PMID 33512557]; temozolomide [PMID 31758290]; trichostatin A [PMID 24935251, 26272509, 27188386]; urethane [PMID 28818685]; valproic acid [PMID 23179753, 24383497, 25979313, 26272509, 27188386, 28001369 and 1 more]; vorinostat [PMID 26272509, 27188386].